iJN678: Glycerolipid metabolism
Organism: Synechocystis sp. PCC 6803
6 reactions and 6 genes.

- D-Glyceraldehyde + H+ + NADH ⇌ Glycerol + NAD+ in the cytosol. Alcohol dehydrogenase (glycerol) (EC 1.1.1.72, 1.1.1.21), encoded by sll0990.
- Glycerol + NAD+ → Dihydroxyacetone + H+ + NADH in the cytosol. Glycerol dehydrogenase (EC 1.1.1.6), encoded by gldA.
- ATP + Glycerol → ADP + Glycerol 3-phosphate + H+ in the cytosol. Glycerol kinase (EC 2.7.1.30), encoded by glpK.
- FAD + Glycerol 3-phosphate → Dihydroxyacetone phosphate + FADH2 in the cytosol. Glycerol-3-phosphate dehydrogenase (FAD) (EC 1.1.99.5, 1.1.5.3), encoded by glpD.
- Dihydroxyacetone phosphate + H+ + NADH ⇌ Glycerol 3-phosphate + NAD+ in the cytosol. Glycerol 3 phosphate dehydrogenase  NAD (EC 1.1.1.8, 1.1.1.94), encoded by gpsA.
- D-Glyceraldehyde + H2O + NAD+ ⇌ (R)-Glycerate + 2 H+ + NADH in the cytosol. D-Glyceraldehyde dehydrogenase (EC 1.2.1.3), encoded by slr0091.